Relations of Homo sapiens HYI in HumanCyc, through Pathway Commons
Pathway Commons derived these pairs by rule from the database's reactions. Any PMIDs belong to those reactions, and may not test the pair.

HYI catalyses a step that follows the step catalysed by AGXT [PMID 6783036]; GRHPR [PMID 16756993].
HYI controls consumption of 3-hydroxypyruvate.
HYI controls production of 2-hydroxy-3-oxopropanoate.